Nitrogen metabolism

46 reactions in ModelSEED biochemistry, ordered through shared intermediates.

1. L-glutamate:NAD+ oxidoreductase (transaminating) (rxn00069): NAD + 2 L-Glutamate <=> NADH + 2-Oxoglutarate + L-Glutamine + H+. EC 1.4.1.14; dG'0 11.6 +/- 1.6 kcal/mol (dGPredictor)
2. L-Glutamate:NADP+ oxidoreductase (transaminating) (rxn00085): NADP + 2 L-Glutamate <=> NADPH + 2-Oxoglutarate + L-Glutamine + H+. EC 1.4.1.13; dG'0 11.6 +/- 1.6 kcal/mol (dGPredictor)
3. L-glutamate:NAD+ oxidoreductase (deaminating) (rxn00182): H2O + NAD + L-Glutamate <=> NADH + NH3 + 2-Oxoglutarate + H+. EC 1.4.1.2, 1.4.1.3, 1.4.1.4; dG'0 8.2 +/- 1.5 kcal/mol (openTECR)
4. L-Glutamate:NADP+ oxidoreductase (deaminating) (rxn00184): H2O + NADP + L-Glutamate <=> NADPH + NH3 + 2-Oxoglutarate + H+. EC 1.4.1.3, 1.4.1.4; dG'0 8.4 +/- 0.6 kcal/mol (openTECR)
5. carbonate hydro-lyase (carbon-dioxide-forming) (rxn00102): H+ + H2CO3 <=> H2O + CO2. EC 4.2.1.1; dG'0 0.8 +/- 0.0 kcal/mol (Group contribution)
6. Carbon-dioxide:ammonia ligase (ADP-forming,carbamate-phosphorylating) (rxn00113): H2O + 2 ATP + CO2 + NH3 <=> 2 ADP + Phosphate + 3 H+ + Carbamoylphosphate. EC 6.3.4.16, 6.3.4.16-
7. ATP:carbamate phosphotransferase (rxn01016): ATP + Carbamate <=> ADP + Carbamoylphosphate. EC 2.7.2.2; dG'0 2.0 +/- 0.3 kcal/mol (openTECR)
8. L-Glutamate:ammonia ligase (ADP-forming) (rxn00187): ATP + NH3 + L-Glutamate <=> ADP + Phosphate + L-Glutamine + H+. EC 6.3.1.2; dG'0 -4.1 +/- 0.6 kcal/mol (openTECR)
9. Formamide amidohydrolase (rxn00374): H2O + Formamide <=> NH3 + Formate. EC 3.5.1.49; dG'0 -17.8 +/- 1.2 kcal/mol (Group contribution)
10. Nitrile aminohydrolase (rxn00388): 2 H2O + H+ + R-CN <=> NH3 + Carboxylic acid. EC 3.5.5.1, 3.5.5.2, 3.5.5.5, 3.5.5.7
11. nitrous-oxide:NAD+ oxidoreductase (rxn01806): NADH + H+ + 2 NO => H2O + NAD + Nitrous oxide. EC 1.7.1.14
12. Cyanate C-N-lyase (rxn02529): H+ + H2CO3 + Cyanate => CO2 + Carbamate. EC 4.2.1.104
13. carbamate hydro-lyase (rxn05064): 2 H+ + Carbamate => CO2 + NH3. EC 3.5.1.110, 4.2.1.104; dG'0 3.5 +/- 1.0 kcal/mol (Group contribution)
14. nitric-oxide:oxidized azurin oxidoreductase (rxn05890): H2O + NO + Oxidized azurin <=> H+ + Nitrite + Reduced azurin. EC 1.7.2.1
15. NIRBD-RXN.c (rxn00568): 3 NADH + 4 H+ + Nitrite => 2 H2O + 3 NAD + NH3. EC 1.6.6.-, 1.7.1.15, 1.7.1.4
16. ammonia,ubiquinol:oxygen oxidoreductase (rxn14010): O2 + NH3 + QH2 <=> H2O + H+ + Hydroxylamine + Q. EC 1.14.99.39
17. ammonia:NAD+ oxidoreductase (rxn00109): NADH + 2 H+ + Hydroxylamine => H2O + NAD + NH3. EC 1.7.1.10, 1.7.99.1
18. ethylnitronate:oxygen 2-oxidoreductase (nitrite-forming) (rxn14250): O2 + H+ + FMNH2 + Ethylnitronate => H2O + FMN + Acetaldehyde + Nitrite. EC 1.13.12.16
19. Nitrite reductase (NAD(P)H) (rxn00569): 3 NADPH + 4 H+ + Nitrite => 2 H2O + 3 NADP + NH3. EC 1.7.1.4
20. nitrous-oxide:NADP+ oxidoreductase (rxn16283): NADPH + H+ + 2 NO => H2O + NADP + Nitrous oxide. EC 1.7.1.14
21. R09799 (rxn16640): NH3 + 2 H+ + NO + 3 e- <=> H2O + Hydrazine
22. hydrazine:acceptor oxidoreductase (rxn07198): Hydrazine + A <=> N2 + AH2. EC 1.7.99.8
23. nitrous-oxide:ferricytochrome-c oxidoreductase (rxn05801): 2 NO + AH2 <=> H2O + Nitrous oxide + A. EC 1.7.2.5
24. nitrogen:ferricytochrome-c oxidoreductase (N2O-forming) (rxn06246): H2O + N2 + A <=> Nitrous oxide + AH2. EC 1.7.2.4
25. R09808 (rxn16649): NO + Azide <=> N2 + Nitrous oxide. EC 1.7.1.14
26. reduced ferredoxin:dinitrogen oxidoreductase (ATP-hydrolysing) (rxn06874): 16 H2O + 16 ATP + N2 + 8 Reducedferredoxin <=> 16 ADP + 16 Phosphate + 2 NH3 + 6 H+ + 8 Oxidizedferredoxin + H2. EC 1.18.6.1
27. Ammonia:ferredoxin oxidoreductase (rxn05893): 2 H2O + NH3 + 6 Oxidizedferredoxin <=> 7 H+ + Nitrite + 6 Reducedferredoxin. EC 1.7.7.1
28. nitrite:ferredoxin oxidoreductase (rxn05894): H2O + Nitrite + 2 Oxidizedferredoxin <=> 3 H+ + Nitrate + 2 Reducedferredoxin. EC 1.7.7.2
29. nitrite:NAD+ oxidoreductase (rxn00571): NADH + 2 H+ + Nitrate => H2O + NAD + Nitrite. EC 1.6.6.1, 1.7.1.1, 1.7.1.2
30. ammonium-hydroxide:NADP+ oxidoreductase (rxn13808): 3 NADH + 4 H+ + Nitrite => H2O + 3 NAD + NH4OH. EC 1.7.1.4
31. R09809 (rxn16650): NH3 + NO => H2O + Nitrous oxide. EC 1.7.1.14
32. nitroalkane:oxygen oxidoreductase (rxn40201): H2O + O2 + Nitroalkane <=> H2O2 + Nitrite + RCHO
33. nitrite:acceptor oxidoreductase (rxn14358): H2O + Nitrite + A <=> Nitrate + AH2. EC 1.7.99.4
34. nitrite:NADP+ oxidoreductase (rxn00572): NADPH + 2 H+ + Nitrate => H2O + NADP + Nitrite. EC 1.7.1.2, 1.7.1.3
35. ammonium-hydroxide:NAD(P)+ oxidoreductase (rxn14395): 3 NADPH + 4 H+ + Nitrite => H2O + 3 NADP + NH4OH. EC 1.7.1.4
36. nitroalkane:oxygen oxidoreductase (rxn40202): H2O + O2 + Nitroalkane <=> H2O2 + Nitrite + Ketone
37. unnamed reaction (rxn40264): NH3 + Nitrite => 2 H2O + H+ + N2
38. Reduced flavodoxin:dinitrogen oxidoreductase (ATP-hydrolysing) (rxn15526): H2O + ATP + N2 + 6 Reduced flavodoxin <=> ADP + Phosphate + 2 NH3 + 6 Oxidized flavodoxin. EC 1.19.6.1
39. nitric-oxide:ferricytochrome-c oxidoreductase (rxn00567): H2O + Cytochrome c3+ + NO <=> Nitrite + Cytochrome c2+. EC 1.7.2.1
40. nitrous-oxide:ferricytochrome-c oxidoreductase (rxn39261): 2 Cytochrome c2+ + 2 NO <=> H2O + 2 Cytochrome c3+ + Nitrous oxide
41. ammonia:ferricytochrome-c oxidoreductase (rxn03978): 2 H2O + NH3 + 6 Cytochrome c3+ <=> H+ + Nitrite + 6 Cytochrome c2+. EC 1.7.2.2
42. ferrocytochrome-b:nitrate oxidoreductase (rxn05895): Nitrate + 2 Ferrocytochrome b <=> H2O + Nitrite + 2 Ferricytochrome b. EC 1.9.6.1
43. ferrocytochrome:nitrate oxidoreductase (rxn11973): 3 H+ + Nitrate + 2 Ferrocytochrome <=> H2O + Nitrite + 2 Ferricytochrome. EC 1.9.6.1
44. L-glutamate:ferredoxin oxidoreductase (transaminating) (rxn12822): 2 L-Glutamate + 2 Oxidizedferredoxin <=> 2-Oxoglutarate + L-Glutamine + 2 H+ + 2 Reducedferredoxin. EC 1.4.7.1
45. nitrogen:ferricytochrome-c oxidoreductase (N2O-forming) (rxn39362): H2O + 2 Cytochrome c3+ + N2 <=> 2 Cytochrome c2+ + Nitrous oxide
46. hydroxylamine:ferricytochrome-c oxidoreductase (rxn40053): H2O + 2 Cytochrome c3+ + Hydroxylamine <=> 2 H+ + Nitrite + 2 Cytochrome c2+. EC 1.7.2.6